KRT16: pathway-derived functional interactions
Reactome functional interaction network. Organism: Homo sapiens.

KRT16 is acted on by [expression control] FOS, JUN, NFKB1, SP1, SP3, SRF, TFAP2A.
KRT16 is functionally linked, without direction, to [same complex, shared input] KRT1, KRT2, KRT3, KRT4, KRT5, KRT6A, KRT6B, KRT6C, KRT7, KRT71, KRT72, KRT73, KRT74, KRT75, KRT76, KRT77, KRT78, KRT79, KRT8, KRT80, KRT81, KRT82, KRT83, KRT84, KRT85, KRT86.